MNXR197411: UDP-alpha-D-xylose:cyanidin-3-O-beta-D-glucoside 2'''-O-xylosyltransferase

Reaction: UDP (MNXM1102128) + cyanidin 3-O-beta-D-sambubioside (MNXM1368197) = UDP-alpha-D-xylose (MNXM1363954) + cyanidin 3-O-beta-D-glucoside (MNXM1371015) + H(+) (MNXM1)
Mass and charge balanced.
Compounds:
- UDP (MNXM1102128; chebi:58223), C9H11N2O12P2, charge -3, SMILES O=C1C=CN([C@@H]2O[C@H](COP(=O)([O-])OP(=O)([O-])[O-])[C@@H](O)[C@H]2O)C(=O)N1
- cyanidin 3-O-beta-D-sambubioside (MNXM1368197; chebi:74811), C26H29O15, charge 1, SMILES OC[C@H]1O[C@@H](OC2=CC3=C(C=C(O)C=C3O)[O+]=C2C2=CC(O)=C(O)C=C2)[C@H](O[C@@H]2OC[C@@H](O)[C@H](O)[C@H]2O)[C@@H](O)[C@@H]1O
- UDP-alpha-D-xylose (MNXM1363954; chebi:57632), C14H20N2O16P2, charge -2, SMILES O=C1C=CN([C@@H]2O[C@H](COP(=O)([O-])OP(=O)([O-])O[C@H]3OC[C@@H](O)[C@H](O)[C@H]3O)[C@@H](O)[C@H]2O)C(=O)N1
- cyanidin 3-O-beta-D-glucoside (MNXM1371015; chebi:77857), C21H19O11, charge -1, SMILES [O-]C1=CC2=[O+]C(C3=CC(O)=C(O)C=C3)=C(O[C@@H]3O[C@H](CO)[C@@H](O)[C@H](O)[C@H]3O)C=C2C([O-])=C1
- H(+) (MNXM1; mnx:PROTON), H, charge 1, SMILES [H+]
EC numbers: 2.4.2.51 (anthocyanidin 3-O-glucoside 2'''-O-xylosyltransferase)

The same reaction in each source database:
- KEGG R10291 (UDP-alpha-D-xylose:cyanidin-3-O-beta-D-glucoside 2'''-O-xylosyltransferase): Cyanidin 3-O-glucoside + UDP-D-xylose <=> Cyanidin 3-O-beta-D-sambubioside + UDP
- MetaCyc RXN-15326: cyanidin-3-O-beta-D-glucoside + UDP-alpha-D-xylose => cyanidin 3-O-beta-D-sambubioside + UDP + H+
